MNXR186093: reaction in the MetaNetX namespace

Reaction: (9Z)-octadecenoate + Reduced flavin + O2 = 18-hydroxy-(9Z)-octadecenoate + Flavin + H2O
Not balanced or not checked.
Compounds:
- (9Z)-octadecenoate (MNXM1364393; chebi:30823), C18H33O2, charge -1, SMILES CCCCCCCC/C=C\CCCCCCCC(=O)[O-]
- Reduced flavin (MNXM728242; seedM:cpd21035), C12H11N4O2*, charge 0, SMILES [*]N1C2=CC(C)=C(C)C=C2NC2C(=O)NC(=O)N=C21
- O2 (MNXM735438; chebi:15379), O2, charge 0, SMILES O=O
- 18-hydroxy-(9Z)-octadecenoate (MNXM5428; chebi:78424), C18H33O3, charge -1, SMILES O=C([O-])CCCCCCC/C=C\CCCCCCCCO
- Flavin (MNXM729101; seedM:cpd11630), C12H9N4O2*, charge 0, SMILES [*]N1C2=CC(C)=C(C)C=C2N=C2C(=O)NC(=O)N=C21
- H2O (WATER; mnx:WATER), H2O, charge 0, SMILES [H]O[H]

The same reaction in each source database:
- ModelSEED rxn45081: O2 + Oleate + Reduced flavin = H2O + H+ + Flavin + 18-Hydroxyoleate
